Tetrahydrofolate interconversion in Cyanothece sp. (strain PCC 7425 / ATCC 29141)

Class: One-carbon metabolism

Member: Bifunctional protein FolD, gene folD (Cyan7425_0973), UniProt B8HXS0, EC 1.5.1.5, 3.5.4.9
  (6R)-5,10-methylene-5,6,7,8-tetrahydrofolate + NADP(+) = (6R)-5,10-methenyltetrahydrofolate + NADPH [RHEA:22812]
  (6R)-5,10-methenyltetrahydrofolate + H2O = (6R)-10-formyltetrahydrofolate + H(+) [RHEA:23700]
  Evidence for the pathway: by sequence model
Member: Serine hydroxymethyltransferase, gene glyA (Cyan7425_1678), UniProt B8HR59, EC 2.1.2.1
  (6R)-5,10-methylene-5,6,7,8-tetrahydrofolate + glycine + H2O = (6S)-5,6,7,8-tetrahydrofolate + L-serine [RHEA:15481]
  Cofactors: pyridoxal 5'-phosphate
  Location: Cytoplasm
  Function: Catalyzes the reversible interconversion of serine and glycine with tetrahydrofolate (THF) serving as the one-carbon carrier. This reaction serves as the major source of one-carbon groups required for the biosynthesis of purines, thymidylate, methionine, and other important biomolecules. Also exhibits THF-independent aldolase activity toward beta-hydroxyamino acids, producing glycine and aldehydes, via a retro-aldol mechanism.
  Evidence for the pathway: by sequence model
